# inositol-phosphate transport system substrate-binding protein
KEGG ortholog K17237
Symbol: inoE

## Pathways
- ABC transporters (map02010)

## Functional classification
- KEGG Orthology (KO) > Brite Hierarchies > Protein families: signaling and cellular processes > Transporters
- Transporters > ABC transporters, prokaryotic type > Saccharide, polyol, and lipid transporters > Inositol-phosphate transporter

## Cross-references
- COG: COG2182
- TC: 3.A.1.1.38

## References
- Rodionova IA et al. Novel inositol catabolic pathway in Thermotoga maritima. Environ Microbiol 15:2254-66 (2013) doi:10.1111/1462-2920.12096
